# Fenoterol (USAN/INN)
KEGG drug D04157

Properties:
- Formula: C17H21NO4
- Exact mass: 303.1471
- Mol weight: 303.35

Efficacy:
- Bronchodilator, beta2-Adrenergic receptor agonist

Targets:
- ADRB2

Pathways of the targets:
- Calcium signaling pathway (hsa04020)
- cAMP signaling pathway (hsa04024)
- Neuroactive ligand-receptor interaction (hsa04080)

Class:
- Cardiovascular agent
- DG01456  Adrenergic receptor agonist
- DG01455  beta-Adrenergic receptor agonist
- DG01452  beta2-Adrenergic receptor agonist

Classification:
- Anatomical Therapeutic Chemical (ATC) classification > G GENITO URINARY SYSTEM AND SEX HORMONES > G02 OTHER GYNECOLOGICALS > G02C OTHER GYNECOLOGICALS > G02CA Sympathomimetics, labour repressants > G02CA03 Fenoterol
- Anatomical Therapeutic Chemical (ATC) classification > R RESPIRATORY SYSTEM > R03 DRUGS FOR OBSTRUCTIVE AIRWAY DISEASES > R03A ADRENERGICS, INHALANTS > R03AC Selective beta-2-adrenoreceptor agonists > R03AC04 Fenoterol
- Anatomical Therapeutic Chemical (ATC) classification > R RESPIRATORY SYSTEM > R03 DRUGS FOR OBSTRUCTIVE AIRWAY DISEASES > R03C ADRENERGICS FOR SYSTEMIC USE > R03CC Selective beta-2-adrenoreceptor agonists > R03CC04 Fenoterol
- Drug groups > Cardiovascular agent > DG01456  Adrenergic receptor agonist > DG01455  beta-Adrenergic receptor agonist > DG01452  beta2-Adrenergic receptor agonist > DG00451  Fenoterol
- Target-based classification of drugs > G Protein-coupled receptors > Rhodopsin family > Adrenaline > ADRB2

Comment:
- Phenethylamine derivative
- ATC code: G02CA03 R03AC04 R03CC04
- Chemical structure group: DG00451
- Product (DG00451): D01428<JP>

Cross-references:
- CAS: 13392-18-2
- PubChem: 47206103
- LigandBox: D04157
- NIKKAJI: J8.104C
